Organism: Homo sapiens
Source: HGNC, mainclass

Members (6):
1. NTN1, NTN3, NTN4, NTN5, NTNG1, NTNG2

Category: Netrins